Pathway figure: Diversity and Bias through Receptor–Receptor Interactions in GPCR Heteroreceptor Complexes. Focus on Examples from Dopamine D2 Receptor Heteromerization.
Paper: Diversity and Bias through Receptor–Receptor Interactions in GPCR Heteroreceptor Complexes. Focus on Examples from Dopamine D2 Receptor Heteromerization. Kjell Fuxe, et al. Front Endocrinol (Lausanne). 2014;5:71. PMC4026686, F2

Caption: Illustration of the biased agonist action of the hallucinogenic 5-HT2A agonists LSD and DOI at the 5-HT2A protomer of the 5-HT2A–D2LR heterodimer, which leads to enhanced Gi/o signaling over the D2R protomer producing an enhanced inhibition of the AC–PKA–CREB pathway. In contrast, the standard 5-HT2A agonist TCB2 did not produce a modulation of the D2R agonist-induced inhibition of the AC–PKA–CREB pathway and the endogenous ligand 5-HT significantly reduced the signaling of this pathway. A biased 5-HT2A agonism with DOI was also observed in the facilitatory D2LR–5-HT2A receptor–receptor interaction of the heteromer, which enhances 5-HT2A signaling over Gq/11–PLC when using 5-HT and TCB2 as 5-HT2A agonists. Thus, when using DOI as a 5-HT2A agonist, a D2R agonist instead diminished 5-HT2A protomer signaling over the Gq/11–PLC pathway.
